Pathway figure: STAT3-mediated coincidence detection regulates a noncanonical pathway of IEG induction
Paper: STAT3-mediated Coincidence Detection Regulates Noncanonical Immediate Early Gene Induction. Matthew S. Waitkus, et al. J Biol Chem. 2013 Apr 26;288(17):11988-12003. PMC3636885, F8
Automatic matches of the figure's words to Homo sapiens gene names (unchecked): EGF, EGFR, PDK1, PDK2, GSK3A, GSK3B, STAT3, EGR1

Caption: STAT3-mediated coincidence detection regulates a noncanonical pathway of IEG induction. Either EGF or TRAP is sufficient to induce EGR1 expression via the canonical ERK1/2 pathway. EGF induces the activating STAT3 phosphorylation at Tyr705 but prevents STAT3 Ser727 phosphorylation by strongly activating AKT. Activated AKT phosphorylates and inhibits GSK-3α/β. Coincident PAR-1 signaling inhibits EGF-induced AKT activation, thereby reducing AKT-mediated phosphorylation and inhibition of GSK-3α/β, and permitting GSK-3α/β-dependent STAT3 Ser727 phosphorylation. Simultaneous EGFR and PAR-1 activation causes increased phosphorylation of both STAT3 Tyr705 and Ser727 and triggers STAT3-dependent IEG induction.
